Caption: Metabolic flux involved in starch biosynthesis in growing kernels of maize. The pentose phosphate pathway is shown as a circle in the amyloplast compartment.
Paper: Starch Biosynthesis and Intermediary Metabolism in Maize Kernels. Quantitative Analysis of Metabolite  Flux by Nuclear Magnetic Resonance. Erich Glawischnig, et al. Plant Physiol. 2002 Dec;130(4):1717-1727. PMC166686, Figure 9
Pathway figure: Metabolic flux involved in starch biosynthesis in growing kernels of maize
